Pathway figure: Beta2-adrenergic receptor signal transduction
Paper: Sympathetic Nerve Hyperactivity in the Spleen: Causal for Nonpathogenic-Driven Chronic Immune-Mediated Inflammatory Diseases (IMIDs)?. Denise L. Bellinger, et al. Int J Mol Sci. 2018 Apr;19(4):1188. PMC5979464, Figure 3
Text mining of the figure suggests these Homo sapiens genes: AR, GRK1, GRK2, GRK5, GRK6, TH

Caption: Normal β2-adrenergic receptor (β2-AR) signal transduction via G-coupled proteins (canonical), β2-AR desensitization and downregulation, and alternative signal transduction mediated by β-arrestin (β-Arr) are shown in (A–C), respectively. (A) The Canonical pathway: Ligand binding to the β2-AR causes dissociation of G-protein to Gα and Gβγ and activation of protein kinase A (PKA). Traditionally, activation of this signaling pathway promotes a Th2-type immune response and an increase in Treg cell function that promotes immune response resolution and suppression of inflammation. (B) Desensitization and Downregulation: Chronically high SNA in the spleen desensitizes and down-regulates β2-AR via G protein-coupled receptor kinase (GRK)1/2/β-arrestin (β-Arr) signal transduction that inhibits the p38MAPK pathway, ERK1/2, which prevents PKA activity. (C) The activation of the non-canonical β2-AR signaling pathway is mediated by a non-G protein mechanism (G protein is uncoupled to the receptor). Instead, GRK5/β-arrestin (β-Arr) signal transduction activates the ERK1/2 signaling pathways. The consequences for these two signaling pathways for immune responses in the spleen are indicated below. Signal transduction by the PKA pathway promotes a Th2-type immune response and the generation of Treg cells. In contrast, β2-AR signaling via the ERK1/2 pathway drives Th1 and/or Th17 immune responses depending on the immune stimulus, and suppression of Treg cell function.
